MNXR101223: LPS3 hs 18 0

Reaction: Monoacylglycerol 2 (homo sapiens C18:0) cytosol (MNXM146592) + H2O (WATER) = octadecanoate (MNXM236) + glycerol (MNXM89612)
Not balanced or not checked.
Compounds:
- Monoacylglycerol 2 (homo sapiens C18:0) cytosol (MNXM146592; biggM:mag_hs_18_0)
- H2O (WATER; mnx:WATER), H2O, charge 0, SMILES [H]O[H]
- octadecanoate (MNXM236; chebi:25629), C18H35O2, charge -1, SMILES CCCCCCCCCCCCCCCCCC(=O)[O-]
- glycerol (MNXM89612; chebi:17754), C3H8O3, charge 0, SMILES OCC(O)CO

The same reaction in each source database:
- BiGG LPS3_hs_18_0 (LPS3 hs 18 0): Glycerol + H+ + Octadecanoate (n-C18:0) = H2O H2O + Monoacylglycerol 2 (homo sapiens C18:0) cytosol
